Curated chemical-gene interactions, Comparative Toxicogenomics Database
Organism: Scophthalmus maximus

Interactions in context:
- [the compound results in increased abundance of Oxidants] which results in increased expression of GSTZ1 mRNA (PMID 21899825)
- [the compound results in increased abundance of Oxidants] which results in increased expression of HSC70 mRNA (PMID 21899825)

Compound: Ozone (MeSH D010126)
